Oxygen
Ovis aries, Comparative Toxicogenomics Database, MeSH D010100

Oxygen deficiency results in decreased expression of protein:
- PRKG1 (PMID 17616649)

Interactions in context:
- Acetylcysteine inhibits the reaction [Oxygen deficiency inhibits the reaction [8-bromocyclic GMP results in increased activity of PRKG1 protein]] (PMID 17616649)
- Acetylcysteine inhibits the reaction [Oxygen deficiency results in decreased expression of PRKG1 protein] (PMID 17616649)
- Oxygen deficiency inhibits the reaction [8-bromocyclic GMP results in increased activity of PRKG1 protein] (PMID 17616649)
- Oxygen deficiency inhibits the reaction [Oxygen inhibits the reaction [Oxygen deficiency results in decreased expression of PRKG1 protein]] (PMID 17616649)
- Oxygen inhibits the reaction [Oxygen deficiency results in decreased expression of PRKG1 protein] (PMID 17616649)

Effects on cell and tissue processes:
- Oxygen deficiency results in increased protein modification process, in Pulmonary Veins (PMID 17616649)
- Oxygen inhibits the reaction [Oxygen deficiency results in increased protein modification process], in Pulmonary Veins (PMID 17616649)
- [Oxygen deficiency co-treated with Nifedipine] results in increased regulation of blood pressure, in Pulmonary Artery (PMID 3945511)
- 6-hydroxy-2,5,7,8-tetramethylchroman-2-carboxylic acid inhibits the reaction [Oxygen deficiency inhibits the reaction [8-bromocyclic GMP inhibits the reaction [EDN1 protein results in increased vasoconstriction]]], in Pulmonary Veins (PMID 17616649)
- Acetylcysteine inhibits the reaction [Oxygen deficiency inhibits the reaction [8-bromocyclic GMP inhibits the reaction [EDN1 protein results in increased vasoconstriction]]], in Pulmonary Veins (PMID 17616649)
- Oxygen deficiency inhibits the reaction [8-bromocyclic GMP inhibits the reaction [EDN1 protein results in increased vasoconstriction]], in Pulmonary Veins (PMID 17616649)
- Oxygen deficiency results in increased vasoconstriction, in Lung, Blood Vessels (PMID 3945511)
- Quercetin inhibits the reaction [Oxygen deficiency inhibits the reaction [8-bromocyclic GMP inhibits the reaction [EDN1 protein results in increased vasoconstriction]]], in Pulmonary Veins (PMID 17616649)
